SynGO synapse annotation of Wdr1
GO-CAM causal activity model. Organism: Mus musculus.
Rationale: Cultured hippocampal neurons were immunostained for endogenous WDR1, pre-synaptic marker protein synaptophysin (SYP) and postsynaptic marker PSD95 (DLG4). Confocal microscopy confirmed synaptic localization for WDR1 by partial co-localization with both marker proteins. The data does not support a more specific annotation to either pre- or post-synaptic compartments. --- The experimental data annotated here will be included in an upcoming manuscript (by the SynGO consortium) that describes the SynGO 1.2 update, when a PMID is available this annotation will be updated with the respective reference.. Experimental description: Microscopy experiments were performed in cultured hippocampal mouse neurons. antibody: Proteintech, 13676-1-AP, Rabbit, poly

Annotated activities:
1. activity of Wdr1 [PMID 31171447]
   occurs in: synapse (part of glutamatergic synapse (part of hippocampal formation)) [PMID 31171447]

Gene products: Wdr1